Mir301 (MGI:MGI:3619324)
GO-CAM causal activity model. Organism: Mus musculus.

Annotated activities:
- Mir301 acts causally upstream of or within interleukin-23-mediated signaling pathway [PMID 22517757]
- Mir301 acts causally upstream of or within serine phosphorylation of STAT protein [PMID 22517757]
- Mir301 acts causally upstream of or within sensory perception of sound [PMID 23646144]
- Mir301 acts causally upstream of or within miRNA-mediated post-transcriptional gene silencing (input Pias3) [PMID 22517757]
- Mir301 acts causally upstream of or within regulation of T-helper 17 cell differentiation [PMID 22517757]
- Mir301 acts causally upstream of or within negative regulation of interleukin-4 production [PMID 22517757]
- Mir301 acts causally upstream of or within negative regulation of gene expression (input Pias3) [PMID 22517757]
- Mir301 acts causally upstream of or within cellular response to mechanical stimulus [PMID 25959411]
- Mir301 acts causally upstream of or within cellular response to phenylalanine [PMID 26822703]
- Mir301 acts causally upstream of or within positive regulation of gene expression [PMID 22517757]
- Mir301 acts causally upstream of or within inflammatory response to antigenic stimulus [PMID 22517757]
- Mir301 acts causally upstream of or within response to bacterium [PMID 24205035]
- Mir301 acts causally upstream of or within interleukin-17 production [PMID 22517757]
- Mir301 acts causally upstream of or within positive regulation of T-helper 17 type immune response [PMID 22517757]
- Mir301 acts causally upstream of or within cellular response to leukemia inhibitory factor [PMID 20439489]